Regulator: ZFP64 (ZFP64 zinc finger protein)
Species: Homo sapiens
Database: CollecTRI2
Regulator class: DNA-binding transcription factor
Content: signed links from curated resources and from text mining of abstracts (ExTRI2); counts in brackets are statements of an increase or a decrease

Activated targets (8):
- CSF1 (colony stimulating factor 1): ExTRI2; PMID 35219791
- CTLA4 (cytotoxic T-lymphocyte associated protein 4): ExTRI2 (3 up, 0 down); PMID 35843097
- HES1 (hes family bHLH transcription factor 1): ExTRI2 (2 up, 1 down); PMID 18430783, 27353377, 33054540
- HEY1 (hes related family bHLH transcription factor with YRPW motif 1): ExTRI2; PMID 18430783
- KMT2A (lysine methyltransferase 2A): ExTRI2 (2 up, 0 down); PMID 34468357, 30503706
- LGALS1 (galectin 1): ExTRI2; PMID 34996504
- PDCD1 (programmed cell death 1): ExTRI2 (3 up, 0 down); PMID 35843097
- TNF (tumor necrosis factor): ExTRI2, CytReg (3 up, 0 down); PMID 23857586

Repressed targets (5):
- CDH1 (cadherin 1): ExTRI2; PMID 33054540
- IFNB1 (interferon beta 1): ExTRI2, CytReg (1 up, 2 down); PMID 23857586
- IL6 (interleukin 6): ExTRI2, CytReg (1 up, 2 down); PMID 23857586
- NUMB (NUMB endocytic adaptor protein): ExTRI2; PMID 37760477
- VIM (vimentin): ExTRI2; PMID 33054540

Targets with no sign in the literature, given a positive sign by the database's default rules (1):
- CDKN2A (cyclin dependent kinase inhibitor 2A): HTRI; PMID 19340300
